Transcription factor: E2f2 (E2F transcription factor 2)
Species: Mus musculus
Database: TRRUST v2
Content: regulatory links found by sentence-based text mining and checked by hand

Activated targets (2):
- Cdkn2a (cyclin dependent kinase inhibitor 2A): PMID 16869767
- Fgfr2 (fibroblast growth factor receptor 2): PMID 12944911

Repressed targets (2):
- Chek1 (checkpoint kinase 1): PMID 24038359
- Mcm5 (minichromosome maintenance complex component 5): PMID 24038359

Targets, direction not stated (1):
- Ece1 (endothelin converting enzyme 1): PMID 19752322
